Organism: Phenylobacterium zucineum (strain HLK1)

Member: Anhydro-N-acetylmuramic acid kinase, gene anmK (PHZ_c1834), UniProt B4RCQ8, EC 2.7.1.170
  1,6-anhydro-N-acetyl-beta-muramate + ATP + H2O = N-acetyl-D-muramate 6-phosphate + ADP + H(+) [RHEA:24952]
  Evidence for the pathway: by sequence model

Pathway: peptidoglycan recycling (cell wall biogenesis) in Phenylobacterium zucineum (strain HLK1).
